Reaction: UDP-N-acetyl-alpha-D-glucosamine = UDP-2-acetamido-2,6-dideoxy-beta-L-arabino-hex-4-ulose + H2O
Mass and charge balanced.

The same reaction in each source database:
- KEGG: UDP-N-acetyl-alpha-D-glucosamine <=> UDP-2-acetamido-2,6-dideoxy-beta-L-arabino-hexos-4-ulose + H2O
- MetaCyc: UDP-N-acetyl-alpha-D-glucosamine => UDP-2-acetamido-2,6-dideoxy-beta-L-arabino-hex-4-ulose + H2O
- Rhea: UDP-N-acetyl-alpha-D-glucosamine = UDP-2-acetamido-2,6-dideoxy-beta-L-arabino-hex-4-ulose + H2O
- ModelSEED: UDP-N-acetylglucosamine = H2O + UDP-2-acetamido-2,6-dideoxy-beta-L-arabino-hexos-4-ulose

Names: UDP-N-acetylglucosamine hydro-lyase (inverting; UDP-2-acetamido-2,6-dideoxy-beta-L-arabino-hexos-4-ulose-forming); FlaA1; R09697; UDP-2-acetamido-2,6-dideoxy-beta-L-arabino-hexos-4-ulose-forming); UDP-N-acetylglucosamine 4,6-dehydratase (inverting); UDP-N-acetylglucosamine hydro-lyase (inverting; UDP-N-acetylglucosamine hydro-lyase (inverting, UDP-2-acetamido-2,6-dideoxy-beta-L-arabino-hex-4-ulose-forming)
EC numbers: 4.2.1.115 (UDP-N-acetylglucosamine 4,6-dehydratase (inverting))
Source identifiers: KEGG R09697, MetaCyc RXN-9998, Rhea 26111, ModelSEED rxn16543
MetaNetX MNXR113110
